Melperone (INN)
KEGG drug D07309
Also called: Bunil (TN)

Properties
  Formula: C16H22FNO
  Exact mass: 263.1685
  Mol weight: 263.35

Efficacy
  Neuroleptic

Targets
  DRD2

Pathways of the targets
  Neuroactive ligand-receptor interaction (hsa04080)
  Dopaminergic synapse (hsa04728)

Class
  Neuropsychiatric agent
  DG03200  Antipsychotic agent
  DG01940  Butyrophenone derivative

Classification
  Anatomical Therapeutic Chemical (ATC) classification > N NERVOUS SYSTEM > N05 PSYCHOLEPTICS > N05A ANTIPSYCHOTICS > N05AD Butyrophenone derivatives > N05AD03 Melperone
  Drug groups > Neuropsychiatric agent > DG03200  Antipsychotic agent > DG01940  Butyrophenone derivative > DG00887  Melperone
  Target-based classification of drugs > G Protein-coupled receptors > Rhodopsin family > Dopamine > DRD2

Comment
  Butyrophenone derivative
  ATC code: N05AD03
  Chemical structure group: DG00887

Cross-references
  CAS: 3575-80-2
  PubChem: 51091646
  LigandBox: D07309
  NIKKAJI: J22.266F
